Left side:
- 1-acyl-2-(9Z,12Z)-octadecadienoyl-sn-glycero-3-phosphocholine [1-acyl-2-linoleoyl-sn-glycero-3-phosphocholine betaine]: CHEBI:60000; formula C27H49NO8PR, charge 0; SMILES *C(=O)OC[C@H](COP(=O)([O-])OCC[N+](C)(C)C)OC(=O)CCCCCCC/C=C\C/C=C\CCCCC
- H2O [water]: CHEBI:15377; formula H2O, charge 0; SMILES O
Right side:
- a 1-acyl-sn-glycero-3-phosphocholine [1-O-acyl-sn-glycero-3-phosphocholine]: CHEBI:58168; formula C9H19NO7PR, charge 0; SMILES [1*]C(=O)OC[C@@H](O)COP(=O)([O-])OCC[N+](C)(C)C
- (9Z,12Z)-octadecadienoate [linoleate]: CHEBI:30245; formula C18H31O2, charge -1; SMILES CCCCC/C=C\C/C=C\CCCCCCCC(=O)[O-]
- H(+) [hydron]: CHEBI:15378; formula H, charge 1; SMILES [H+]
Reaction SMILES (left to right): *C(=O)OC[C@H](COP(=O)([O-])OCC[N+](C)(C)C)OC(=O)CCCCCCC/C=C\C/C=C\CCCCC.[H]O[H]>>[1*]C(=O)OC[C@@H](O)COP(=O)([O-])OCC[N+](C)(C)C.CCCCC/C=C\C/C=C\CCCCCCCC(=O)[O-].[H+]
Status: approved, chemically balanced.

Enzymes curated in Swiss-Prot (5 proteins, 5 organisms):
- Cavia porcellus (Guinea pig): PLB1, Phospholipase B1, membrane-associated (O70320; physiological direction left-to-right; experimental; PMID:2722844, PMID:9593672)
- Homo sapiens (Human): PNPLA8, Calcium-independent phospholipase A2-gamma (Q9NP80; physiological direction left-to-right; experimental; PMID:15695510)
- Mus musculus (Mouse): Pnpla8, Calcium-independent phospholipase A2-gamma (Q8K1N1; physiological direction left-to-right; by similarity)
- Oryctolagus cuniculus (Rabbit): PNPLA8, Calcium-independent phospholipase A2-gamma (Q5XTS1; physiological direction left-to-right; by similarity)
- Rattus norvegicus (Rat): Pnpla8, Calcium-independent phospholipase A2-gamma (D3ZRC4; physiological direction left-to-right; by similarity)

Literature: PMID:15695510

These participants make up RHEA:40643: 1-acyl-2-(9Z,12Z)-octadecadienoyl-sn-glycero-3-phosphocholine + H2O = a 1-acyl-sn-glycero-3-phosphocholine + (9Z,12Z)-octadecadienoate + H(+)
Gene Ontology function: GO:0004623 A2-type glycerophospholipase activity
Specific form of: a 1,2-diacyl-sn-glycero-3-phosphocholine + H2O = a 1-acyl-sn-glycero-3-phosphocholine + a fatty acid + H(+) (RHEA:15801)
General form of 2 reaction(s):
- 1-hexadecanoyl-2-(9Z,12Z-octadecadienoyl)-sn-glycero-3-phosphocholine + H2O = (9Z,12Z)-octadecadienoate + 1-hexadecanoyl-sn-glycero-3-phosphocholine + H(+) (RHEA:40811)
- 1,2-di-(9Z,12Z-octadecadienoyl)-sn-glycero-3-phosphocholine + H2O = 1-(9Z,12Z)-octadecadienoyl-sn-glycero-3-phosphocholine + (9Z,12Z)-octadecadienoate + H(+) (RHEA:56428)
